Ortholog: probable RcsB/C two-component-system connector, global regulator of biofilm formation and acid-resistance
KEGG ortholog K21976
Symbol: ariR

Functional classification
* KEGG Orthology (KO) > Not Included in Pathway or Brite > Unclassified: signaling and cellular processes > Signaling proteins

Genes in model organisms
* Escherichia coli K-12 MG1655: ariR

References
* Lee J et al. Structure and function of the Escherichia coli protein YmgB: a protein critical for biofilm formation and acid-resistance. J Mol Biol 373:11-26 (2007) doi:10.1016/j.jmb.2007.07.037
